5-methoxy-N,N-diisopropyltryptamine
Homo sapiens, Comparative Toxicogenomics Database, MeSH C033696

5-methoxy-N,N-diisopropyltryptamine analog results in decreased activity of protein:
- CYP2B6, CYP2C19, CYP2D6, CYP2E1 (PMID 26599973)

Interactions in context:
- [5-methoxy-N,N-diisopropyltryptamine analog results in decreased activity of CYP2B6 protein] which results in decreased metabolism of Bupropion (PMID 26599973)
- [5-methoxy-N,N-diisopropyltryptamine analog results in decreased activity of CYP2C19 protein] which results in decreased metabolism of Omeprazole (PMID 26599973)
- [5-methoxy-N,N-diisopropyltryptamine analog results in decreased activity of CYP2D6 protein] which results in decreased metabolism of Dextromethorphan (PMID 26599973)
- [5-methoxy-N,N-diisopropyltryptamine analog results in decreased activity of CYP2E1 protein] which results in decreased metabolism of Chlorzoxazone (PMID 26599973)

Effects on cell and tissue processes:
- 5-methoxy-N,N-diisopropyltryptamine analog results in decreased androgen metabolic process, in Microsomes, Liver (PMID 26599973)
- [5-methoxy-N,N-diisopropyltryptamine analog results in decreased androgen metabolic process] which results in decreased metabolism of Testosterone, in Microsomes, Liver (PMID 26599973)
